MNXR206882: reaction in the MetaNetX namespace

Reaction: diglyceride (MNXM1560580) + Sm (D18:1/20:0), Sphingomyelin (MNXM1560754) = N-acylsphingosine (MNXM1563937) + Phosphatidylcholine (MNXM1564056)
Not balanced or not checked.
Compounds:
- diglyceride (MNXM1560580; vmhM:dag_hs), C47H68O5, charge 0, SMILES CCC=CCC=CCC=CCC=CCC=CCC=CCCC(=O)OCC(CO)OC(=O)CCC=CCC=CCC=CCC=CCC=CCC=CCC
- Sm (D18:1/20:0), Sphingomyelin (MNXM1560754; vmhM:sphmyln18120_hs), C43H88N2O6P, charge 1, SMILES CCCCCCCCCCCCCC=CC(O)C(COP(=O)(O)OCC[N+](C)(C)C)N=C(O)CCCCCCCCCCCCCCCCCCC
- N-acylsphingosine (MNXM1563937; vmhM:crm_hs), C19H36NO3*, charge 0, SMILES [*]C(=O)N[C@@H](CO)[C@H](O)/C=C/CCCCCCCCCCCCC
- Phosphatidylcholine (MNXM1564056; vmhM:pchol_hs), C10H18NO8P*2, charge 0, SMILES [*]C(=O)OCC(COP(=O)([O-])OCC[N+](C)(C)C)OC([*])=O

The same reaction in each source database:
- VMH SMS9: Phosphatidylcholine + N-acylsphingosine => diglyceride + Sm (D18:1/20:0), Sphingomyelin
